Causal activity model. Organism: Mus musculus.

1. activity of Scn11a [mutant phenotype: PMID 30395542]
   occurs in: dorsal root ganglion [PMID 30395542]
   part of: sensory perception of itch [PMID 30395542]

2. activity of Scn11a [mutant phenotype: PMID 30395542]
   occurs in: dorsal root ganglion [PMID 30395542]
   part of: action potential [PMID 30395542]

3. activity of Scn11a [mutant phenotype: PMID 30395542]
   part of: chemosensory behavior [PMID 30395542]

Gene products: Scn11a

Model: Scn11a mouse PMID:30395542